ER stress sensors and Programmed Cell Death in animals
Endoplasmic Reticulum Stress Signaling in Plant Immunity—At the Crossroad of Life and Death. Camilla J. Kørner, et al. Int J Mol Sci. 2015 Nov;16(11):26582-26598. PMC4661823, F3

ER stress sensors and Programmed Cell Death in animals. Severe ER stress activates PKR like Eukaryotic Initiation Factor 2a Kinase (PERK) leading to phosphorylation of Eukaryotic Translation Initiation Factor 2 α (elF2α) and translational upregulation of Activating Transcription Factor 4 (ATF4), a transcription factor positively regulating several pro-death genes, including C/EBP Homologous Protein (CHOP). Activating Transcription Factor 6 (ATF6) is proteolytically processed in the Golgi and an active transcription factor is released. ATF6 also up-regulates pro-death genes. Activated Inositol Requiring Enzyme 1 α (IRE1α) can promote cell death through bulk degradation of selected mRNA through Regulated IRE1-Dependent Decay (RIDD) or by phosphorylating Tumor Necrosis Factor Receptor Associated Factor 2 (TRAF2) and activating the downstream pathway, including activation of BCL-2 Homology Domains (BH3) and Bcl-2-Associated X/Bcl-2-Antagonist Killer (BAX/BAK)-regulated Mitochondrial Outer Membrane Permeabilization (MOMP) and caspase cascade-dependent cell death. P—protein phosphorylation.

Candidate Homo sapiens genes, from OCR of the figure and alias matching: ATF6, TRAF2, EIF2A, ATF4
